rpe65c (ZFIN:ZDB-GENE-081104-505)
Organism: Danio rerio
Type: Gene Ontology causal activity model

Annotated activities:
- rpe65c has retinol isomerase activity [PMID 21676174]
Other statements:
- rpe65c (located in cytosol) [PMID 21676174]
- rpe65c (located in membrane) [PMID 21676174]